Curated chemical-gene interactions, Comparative Toxicogenomics Database (part 2 of 2)
Organism: Homo sapiens

- fumonisin B1 inhibits the reaction [the compound results in decreased cellular metabolic process], in MCF-7 Cells (PMID 30140005)
- fumonisin B1 inhibits the reaction [the compound results in decreased cellular metabolic process], in Mammary Glands, Human, Cell Line, Tumor (PMID 30140005)
- kifunensine inhibits the reaction [the compound results in decreased cellular metabolic process], in MCF-7 Cells (PMID 30140005)
- salubrinal inhibits the reaction [the compound results in decreased cellular metabolic process], in MCF-7 Cells (PMID 30140005)
- the compound results in increased ceramide biosynthetic process, in MCF-7 Cells (PMID 30140005)
- [CGA protein co-treated with T0901317 co-treated with the compound] results in decreased cholesterol biosynthetic process, in Granulosa Cells, Cells, Cultured, Intracellular Space (PMID 29366778)
- the compound inhibits the reaction [Tetradecanoylphorbol Acetate results in increased cholesterol biosynthetic process], in THP-1 Cells, Intracellular Space (PMID 29499335)
- the compound results in decreased cholesterol biosynthetic process, in Prostate, Cell Line, Tumor (PMID 24493696)
- the compound results in decreased cholesterol biosynthetic process, in Endometrium, Cell Line, Tumor, Intracellular Space (PMID 29436682)
- the compound results in decreased cholesterol biosynthetic process, in THP-1 Cells, Intracellular Space (PMID 29499335)
- the compound results in increased cysteine-type endopeptidase activity, in HCT116 Cells (PMID 27378817)
- [Docetaxel co-treated with the compound] results in increased cysteine-type endopeptidase activity involved in apoptotic process, in Prostate, Cell Line, Tumor (PMID 26512780)
- Docetaxel promotes the reaction [[TP53 protein mutant form results in increased susceptibility to the compound] which results in increased cysteine-type endopeptidase activity involved in apoptotic process], in Prostate, Cell Line, Tumor (PMID 26512780)
- the compound results in increased cysteine-type endopeptidase activity involved in apoptotic process, in Prostate, Cell Line, Tumor (PMID 24493696)
- the compound results in increased cysteine-type endopeptidase activity involved in apoptotic process, in MCF-7 Cells (PMID 30140005)
- the compound results in increased cysteine-type endopeptidase activity involved in apoptotic process, in Mammary Glands, Human, Cell Line, Tumor (PMID 30140005)
- fumonisin B1 inhibits the reaction [the compound results in decreased cysteine-type endopeptidase activity involved in apoptotic process], in Mammary Glands, Human, Cell Line, Tumor (PMID 30140005)
- fumonisin B1 inhibits the reaction [the compound results in increased cysteine-type endopeptidase activity involved in apoptotic process], in MCF-7 Cells (PMID 30140005)
- kifunensine inhibits the reaction [the compound results in increased cysteine-type endopeptidase activity involved in apoptotic process], in MCF-7 Cells (PMID 30140005)
- salubrinal inhibits the reaction [the compound results in increased cysteine-type endopeptidase activity involved in apoptotic process], in MCF-7 Cells (PMID 30140005)
- salubrinal inhibits the reaction [the compound results in increased cysteine-type endopeptidase activity involved in apoptotic process], in Mammary Glands, Human, Cell Line, Tumor (PMID 30140005)
- [TP53 protein mutant form results in increased susceptibility to the compound] which results in increased cysteine-type endopeptidase activity involved in apoptotic process, in Prostate, Cell Line, Tumor (PMID 26512780)
- [Docetaxel co-treated with the compound] results in increased defense response to tumor cell, in Prostate, Cell Line, Tumor (PMID 26512780)
- Docetaxel promotes the reaction [[TP53 protein mutant form results in increased susceptibility to the compound] which results in increased defense response to tumor cell], in Prostate, Cell Line, Tumor (PMID 26512780)
- Docetaxel promotes the reaction [[[TP53 protein mutant form results in increased susceptibility to the compound] which results in increased defense response to tumor cell] which results in decreased expression of FASN protein], in Prostate, Cell Line, Tumor (PMID 26512780)
- Docetaxel promotes the reaction [[[TP53 protein mutant form results in increased susceptibility to the compound] which results in increased defense response to tumor cell] which results in decreased expression of HMGCR protein], in Prostate, Cell Line, Tumor (PMID 26512780)
- Docetaxel promotes the reaction [[[TP53 protein mutant form results in increased susceptibility to the compound] which results in increased defense response to tumor cell] which results in decreased expression of MKI67 protein], in Prostate, Cell Line, Tumor (PMID 26512780)
- Docetaxel promotes the reaction [[[TP53 protein mutant form results in increased susceptibility to the compound] which results in increased defense response to tumor cell] which results in increased cleavage of PARP1 protein], in Prostate, Cell Line, Tumor (PMID 26512780)
- [TP53 protein mutant form results in increased susceptibility to the compound] which results in increased defense response to tumor cell, in Prostate, Cell Line, Tumor (PMID 26512780)
- [[TP53 protein mutant form results in increased susceptibility to the compound] which results in increased defense response to tumor cell] which results in decreased expression of FASN protein, in Prostate, Cell Line, Tumor (PMID 26512780)
- [[TP53 protein mutant form results in increased susceptibility to the compound] which results in increased defense response to tumor cell] which results in decreased expression of HMGCR protein, in Prostate, Cell Line, Tumor (PMID 26512780)
- [[TP53 protein mutant form results in increased susceptibility to the compound] which results in increased defense response to tumor cell] which results in decreased expression of MKI67 protein, in Prostate, Cell Line, Tumor (PMID 26512780)
- [[TP53 protein mutant form results in increased susceptibility to the compound] which results in increased defense response to tumor cell] which results in increased cleavage of PARP1 protein, in Prostate, Cell Line, Tumor (PMID 26512780)
- the compound results in increased diacylglycerol O-acyltransferase activity, in MCF-7 Cells (PMID 30140005)
- the compound inhibits the reaction [A2M protein modified form results in increased DNA biosynthetic process], in Prostate, Cell Line, Tumor (PMID 25720493)
- the compound inhibits the reaction [INS protein results in increased DNA biosynthetic process], in Prostate, Cell Line, Tumor (PMID 25720493)
- the compound promotes the reaction [Lipids deficiency results in decreased extracellular vesicle], in Prostate, Cell Line, Tumor (PMID 26087400)
- Oxygen deficiency inhibits the reaction [the compound promotes the reaction [Lipids deficiency results in decreased extracellular vesicle]], in Prostate, Cell Line, Tumor (PMID 26087400)
- the compound results in decreased fatty acid biosynthetic process, in Prostate, Cell Line, Tumor, Intracellular Space (PMID 24493696)
- the compound results in increased fatty acid biosynthetic process, in MCF-7 Cells (PMID 30140005)
- [the compound results in increased G2/M transition of mitotic cell cycle] which results in increased G0 to G1 transition, in Mammary Glands, Human, Cell Line, Tumor (PMID 30140005)
- [the compound results in increased negative regulation of mitotic cell cycle] which results in decreased G0 to G1 transition, in Endometrium, Cell Line, Tumor (PMID 29436682)
- [the compound results in increased negative regulation of mitotic cell cycle] which results in decreased G0 to G1 transition, in MCF-7 Cells (PMID 30140005)
- [the compound results in increased negative regulation of mitotic cell cycle] which results in decreased G0 to G1 transition, in Mammary Glands, Human, Cell Line, Tumor (PMID 30140005)
- [[the compound co-treated with Silybin] results in increased negative regulation of mitotic cell cycle] which results in increased G1 phase, in Prostate, Cell Line, Tumor (PMID 25294820)
- [the compound results in increased negative regulation of mitotic cell cycle] which results in increased G1 phase, in Prostate, Cell Line, Tumor (PMID 25294820)
- [the compound results in increased negative regulation of mitotic cell cycle] which results in increased G2/M transition of mitotic cell cycle, in Prostate, Cell Line, Tumor (PMID 24493696)
- [the compound results in increased negative regulation of mitotic cell cycle] which results in increased G2/M transition of mitotic cell cycle, in Brain, Cell Line, Tumor (PMID 27378817)
- [the compound results in increased negative regulation of mitotic cell cycle] which results in increased G2/M transition of mitotic cell cycle, in Mammary Glands, Human, Cell Line, Tumor (PMID 27378817)
- [the compound results in increased negative regulation of mitotic cell cycle] which results in increased G2/M transition of mitotic cell cycle, in Jurkat Cells (PMID 27378817)
- [the compound results in increased negative regulation of mitotic cell cycle] which results in increased G2/M transition of mitotic cell cycle, in Endometrium, Cell Line, Tumor (PMID 29436682)
- [the compound results in increased negative regulation of mitotic cell cycle] which results in increased G2/M transition of mitotic cell cycle, in MCF-7 Cells (PMID 30140005)
- [TP53 protein mutant form results in increased susceptibility to the compound] which results in increased G2/M transition of mitotic cell cycle, in Prostate, Cell Line, Tumor (PMID 26512780)
- the compound inhibits the reaction [A2M protein modified form results in increased lipid biosynthetic process], in Prostate, Cell Line, Tumor (PMID 25720493)
- the compound inhibits the reaction [INS protein results in increased lipid biosynthetic process], in Prostate, Cell Line, Tumor (PMID 25720493)
- the compound inhibits the reaction [Tetradecanoylphorbol Acetate results in increased lipid biosynthetic process], in THP-1 Cells, Intracellular Space (PMID 29499335)
- the compound results in decreased lipid biosynthetic process, in Prostate, Cell Line, Tumor (PMID 25294820)
- the compound results in decreased lipid biosynthetic process, in A549 Cells (PMID 27447558)
- the compound results in increased lipid biosynthetic process, in MCF-7 Cells (PMID 30140005)
- [Silybin co-treated with the compound] results in decreased lipid biosynthetic process, in Prostate, Cell Line, Tumor (PMID 25294820)
- [alpha-Linolenic Acid co-treated with Linoleic Acid] inhibits the reaction [the compound promotes the reaction [Vemurafenib results in increased lipid catabolic process]], in Skin, Cell Line, Tumor, Mitochondria (PMID 29950559)
- [alpha-Linolenic Acid co-treated with Linoleic Acid] inhibits the reaction [Vemurafenib promotes the reaction [the compound results in increased lipid catabolic process]], in Skin, Cell Line, Tumor, Mitochondria (PMID 29950559)
- the compound promotes the reaction [Vemurafenib results in increased lipid catabolic process], in Skin, Cell Line, Tumor, Mitochondria (PMID 29950559)
- the compound results in increased lipid catabolic process, in Skin, Cell Line, Tumor, Mitochondria (PMID 29950559)
- Oleic Acid inhibits the reaction [the compound promotes the reaction [Vemurafenib results in increased lipid catabolic process]], in Skin, Cell Line, Tumor, Mitochondria (PMID 29950559)
- Oleic Acid inhibits the reaction [Vemurafenib promotes the reaction [the compound results in increased lipid catabolic process]], in Skin, Cell Line, Tumor, Mitochondria (PMID 29950559)
- [Vemurafenib co-treated with the compound] results in increased lipid catabolic process, in Skin, Cell Line, Tumor (PMID 29950559)
- Vemurafenib promotes the reaction [the compound results in increased lipid catabolic process], in Skin, Cell Line, Tumor, Mitochondria (PMID 29950559)
- the compound results in decreased lipid droplet formation, in Prostate, Cell Line, Tumor (PMID 24493696)
- the compound results in increased lipid droplet formation, in MCF-7 Cells (PMID 30140005)
- the compound results in increased lipid droplet formation, in Mammary Glands, Human, Cell Line, Tumor (PMID 30140005)
- the compound results in decreased microtubule polymerization, in HeLa Cells (PMID 27378817)
- [[the compound co-treated with Silybin] results in increased negative regulation of mitotic cell cycle] which results in decreased mitotic S phase, in Prostate, Cell Line, Tumor (PMID 25294820)
- [the compound results in increased negative regulation of mitotic cell cycle] which affects mitotic S phase, in Endometrium, Cell Line, Tumor (PMID 29436682)
- [the compound results in increased negative regulation of mitotic cell cycle] which results in decreased mitotic S phase, in Prostate, Cell Line, Tumor (PMID 25294820)
- the compound results in increased mitotic spindle assembly checkpoint signaling, in HeLa Cells (PMID 27378817)
- [the compound results in increased mitotic spindle assembly checkpoint signaling] which results in increased negative regulation of mitotic cell cycle, in HeLa Cells (PMID 27378817)
- the compound affects mitotic spindle organization, in Retinal Pigment Epithelium, Cell Line, Transformed (PMID 27378817)
- the compound results in decreased mitotic spindle organization, in HeLa Cells (PMID 27378817)
- the compound results in decreased mitotic spindle organization, in Neurons, Cell Line, Tumor (PMID 27378817)
- the compound results in decreased mitotic spindle organization, in Bone and Bones, Cell Line, Tumor (PMID 27378817)
- [the compound results in decreased mitotic spindle organization] which results in increased negative regulation of mitotic cell cycle, in HeLa Cells (PMID 27378817)
- the compound promotes the reaction [toosendanin results in increased negative regulation of lipid biosynthetic process], in Liver, Cell Line, Tumor (PMID 38570025)
- the compound results in increased negative regulation of mitotic cell cycle, in Prostate, Cell Line, Tumor (PMID 24493696, 25294820)
- the compound results in increased negative regulation of mitotic cell cycle, in Brain, Cell Line, Tumor (PMID 27378817)
- the compound results in increased negative regulation of mitotic cell cycle, in Mammary Glands, Human, Cell Line, Tumor (PMID 27378817, 30140005)
- the compound results in increased negative regulation of mitotic cell cycle, in HeLa Cells (PMID 27378817)
- the compound results in increased negative regulation of mitotic cell cycle, in Jurkat Cells (PMID 27378817)
- the compound results in increased negative regulation of mitotic cell cycle, in HCT116 Cells (PMID 27378817)
- the compound results in increased negative regulation of mitotic cell cycle, in Endometrium, Cell Line, Tumor (PMID 29436682)
- the compound results in increased negative regulation of mitotic cell cycle, in MCF-7 Cells (PMID 30140005)
- [the compound results in increased negative regulation of mitotic cell cycle] which results in increased expression of CCNB1 protein, in HeLa Cells (PMID 27378817)
- [TP53 protein mutant form results in increased susceptibility to the compound] which results in increased negative regulation of mitotic cell cycle, in Prostate, Cell Line, Tumor (PMID 26512780)
- the compound results in increased pericentriolar material, in HeLa Cells (PMID 27378817)
- [the compound results in increased pericentriolar material] which affects the localization of PCNT protein, in HeLa Cells (PMID 27378817)
- the compound inhibits the reaction [A2M protein modified form results in increased phosphatidylcholine biosynthetic process], in Prostate, Cell Line, Tumor (PMID 25720493)
- the compound inhibits the reaction [INS protein results in increased phosphatidylcholine biosynthetic process], in Prostate, Cell Line, Tumor (PMID 25720493)
- the compound affects the reaction [[BRAF protein affects the susceptibility to Vemurafenib] which affects phospholipid biosynthetic process], in Skin, Cell Line, Tumor (PMID 29950559)
- the compound promotes the reaction [toosendanin results in increased positive regulation of cell death], in Liver, Cell Line, Tumor (PMID 38570025)
- [the compound co-treated with T0901317] results in decreased progesterone secretion, in Granulosa Cells, Cells, Cultured (PMID 29366778)
- the compound inhibits the reaction [CGA protein results in increased progesterone secretion], in Granulosa Cells, Cells, Cultured (PMID 29366778)
- [T0901317 co-treated with the compound] inhibits the reaction [CGA protein results in increased progesterone secretion], in Granulosa Cells, Cells, Cultured (PMID 29366778)
- the compound promotes the reaction [Vemurafenib results in increased superoxide anion generation], in Skin, Cell Line, Tumor, Mitochondria (PMID 29950559)
- the compound results in increased superoxide anion generation, in Skin, Cell Line, Tumor, Mitochondria (PMID 29950559)
- Oleic Acid inhibits the reaction [the compound promotes the reaction [Vemurafenib results in increased superoxide anion generation]], in Skin, Cell Line, Tumor, Mitochondria (PMID 29950559)
- Oleic Acid inhibits the reaction [Vemurafenib promotes the reaction [the compound results in increased superoxide anion generation]], in Skin, Cell Line, Tumor, Mitochondria (PMID 29950559)
- Vemurafenib promotes the reaction [the compound results in increased superoxide anion generation], in Skin, Cell Line, Tumor, Mitochondria (PMID 29950559)
- the compound inhibits the reaction [A2M protein modified form results in increased translation], in Prostate, Cell Line, Tumor (PMID 25720493)
- the compound inhibits the reaction [INS protein results in increased translation], in Prostate, Cell Line, Tumor (PMID 25720493)
- the compound affects unsaturated fatty acid biosynthetic process, in Skin, Cell Line, Tumor (PMID 29950559)
- the compound promotes the reaction [Vemurafenib affects unsaturated fatty acid biosynthetic process], in Skin, Cell Line, Tumor (PMID 29950559)
- Vemurafenib promotes the reaction [the compound affects unsaturated fatty acid biosynthetic process], in Skin, Cell Line, Tumor (PMID 29950559)

Compound: fatostatin (MeSH C545733)
